Organism: Bordetella pertussis (strain Tohama I / ATCC BAA-589 / NCTC 13251)

Member: 3-demethoxyubiquinol 3-hydroxylase, gene coq7 (BP3152), UniProt Q7VUE5, EC 1.14.99.60
  a 5-methoxy-2-methyl-3-(all-trans-polyprenyl)benzene-1,4-diol + AH2 + O2 = a 3-demethylubiquinol + A + H2O [RHEA:50908]
  Cofactors: Fe cation
  Location: Cell membrane; Peripheral membrane protein
  Function: Catalyzes the hydroxylation of 2-nonaprenyl-3-methyl-6-methoxy-1,4-benzoquinol during ubiquinone biosynthesis.
  Evidence for the pathway: by sequence model
Member: Probable chorismate pyruvate-lyase, gene ubiC (BP0981), UniProt Q7VZD6, EC 4.1.3.40
  chorismate = 4-hydroxybenzoate + pyruvate [RHEA:16505]
  Location: Cytoplasm
  Function: Removes the pyruvyl group from chorismate, with concomitant aromatization of the ring, to provide 4-hydroxybenzoate (4HB) for the ubiquinone pathway.
  Evidence for the pathway: by sequence model
Member: 3-octaprenyl-4-hydroxybenzoate carboxy-lyase, gene ubiD (BP1060), UniProt Q7VZ72, EC 4.1.1.98
  a 4-hydroxy-3-(all-trans-polyprenyl)benzoate + H(+) = a 2-(all-trans-polyprenyl)phenol + CO2 [RHEA:41680]
  Cofactors: prenylated FMN, Mn(2+)
  Location: Cell membrane; Peripheral membrane protein
  Function: Catalyzes the decarboxylation of 3-octaprenyl-4-hydroxy benzoate to 2-octaprenylphenol, an intermediate step in ubiquinone biosynthesis.
  Evidence for the pathway: by sequence model
Member: Ubiquinone/menaquinone biosynthesis C-methyltransferase UbiE, gene ubiE (BP0161), UniProt Q7W0H1, EC 2.1.1.163, 2.1.1.201
  a 2-demethylmenaquinol + S-adenosyl-L-methionine = a menaquinol + S-adenosyl-L-homocysteine + H(+) [RHEA:42640]
  a 2-methoxy-6-(all-trans-polyprenyl)benzene-1,4-diol + S-adenosyl-L-methionine = a 5-methoxy-2-methyl-3-(all-trans-polyprenyl)benzene-1,4-diol + S-adenosyl-L-homocysteine + H(+) [RHEA:28286]
  Function: Methyltransferase required for the conversion of demethylmenaquinol (DMKH2) to menaquinol (MKH2) and the conversion of 2-polyprenyl-6-methoxy-1,4-benzoquinol (DDMQH2) to 2-polyprenyl-3-methyl-6-methoxy-1,4-benzoquinol (DMQH2).
  Evidence for the pathway: by sequence model
Member: Ubiquinone biosynthesis O-methyltransferase, gene ubiG (BP0942), UniProt Q7VZG7, EC 2.1.1.222, 2.1.1.64
  a 3-demethylubiquinol + S-adenosyl-L-methionine = a ubiquinol + S-adenosyl-L-homocysteine + H(+) [RHEA:44380]
  a 3-(all-trans-polyprenyl)benzene-1,2-diol + S-adenosyl-L-methionine = a 2-methoxy-6-(all-trans-polyprenyl)phenol + S-adenosyl-L-homocysteine + H(+) [RHEA:31411]
  Evidence for the pathway: by sequence model

Pathway: ubiquinone biosynthesis (cofactor biosynthesis) in Bordetella pertussis (strain Tohama I / ATCC BAA-589 / NCTC 13251).
